# Homochelidonine
KEGG compound C12257
Also called: (+/-)-Homochelidonine

Properties
* Formula: C21H23NO5
* Exact mass: 369.1576
* Mol weight: 369.41

Cross-references
* CAS: 476-33-5
* PubChem: 14402
* ChEBI: 31025
* KNApSAcK: C00024649 C00028351
* NIKKAJI: J5.975G
